5-Deoxystrigol <=> Sorgomol
KEGG reaction R13559

[Equation]
5-Deoxystrigol <=> Sorgomol

[Compounds]
5-Deoxystrigol (C18037, C19H22O5)
Sorgomol (C23075, C19H22O6)

[Substrate-product pairs]
5-Deoxystrigol / Sorgomol (RC00257)

[Pathways]
Carotenoid biosynthesis (map00906)

[Orthologs]
sorgomol synthase (CYP728B35, K28538)

[Comment]
sorgomol synthase
unclear reaction

[References]
Wakabayashi T et al. Identification and characterization of sorgomol synthase in sorghum strigolactone  biosynthesis. Plant Physiol 185:902-913 (2021) PMID:33793911
